Text mining of the figure suggests these Homo sapiens genes: TLR4, XBP1, ATF6, MYD88, ATF4, IRAK1, ATM, TRAF3, TRAF6, TBK1, MKKS, HSF1, IRF3

Caption: Engagement of cell surface TLR1, -2, -4, -5, or -6 initiates the MyD88-dependent signaling pathway, which results in activation of the downstream IKK and MKK signaling branches. Each of these branches induces expression of proinflammatory cytokines such as TNFα, IL-6, and IL-1β by the transcription factors NF-κB and AP-1. The TRIF-dependent signaling branch downstream of TLR4 results in expression of type I IFNs mediated by IRF3. The regulatory roles of stress proteins important in oxidative stress (yellow), heat shock response (green), UPR (blue), and DDR (pink) in these TLR signaling pathways are illustrated. →, stimulation; ↔, direct interaction; ⫞, inhibition.
Paper: Cellular stress response and innate immune signaling: integrating pathways in host defense and inflammation. Sujatha Muralidharan, et al. J Leukoc Biol. 2013 Dec;94(6):1167-1184. PMC3828604, F1
Pathway figure: Interactions of stress proteins and cell surface TLR signaling pathways
